Pathway figure: TP‐0903 action in MDS‐L
Paper: TP‐0903 Suppresses Aurora A–PLK1 Signaling to Inhibit Proliferation of a Myelodysplastic Syndrome‐Derived Cell Line. Tomoko Kimura‐Hyoda, et al. Cancer Sci. 2025 Oct;116(10). PMC12485888, F9
Text mining of the figure suggests these Homo sapiens genes: AXL, SMAD3, STAT3, CDKN1A, BORA, PLK1, CDK1, HMOX1

Caption: Mechanism of TP‐0903 action in MDS‐L. In MDS‐L, TP‐0903 induced G2/M arrest via DNA damage response and TGF‐β/SMAD3 signaling. Aurora A dephosphorylation reduces Cyclin A/CDK1 and BORA expression and suppresses PLK1 activation. Inhibition of the PI3K/AKT and JAK/STAT3 pathways further contributed to reduced cell proliferation and apoptosis, partly by decreasing their interactions with MET. Gene profiling showed the upregulation of HMOX1 and transferrin, along with ROS and Fe2+ accumulation, suggesting HMOX1‐driven activation of an atypical ferroptosis pathway
